MNXR147813: dTDP-4-acetamido-4,6-dideoxy-D-glucose:2-oxoglutarate aminotransferase

Reaction: acetyl-CoA (MNXM1104266) + dTDP-4-dehydro-6-deoxy-alpha-D-glucose (MNXM1363974) + L-glutamate (MNXM741173) = dTDP-4-acetamido-4,6-dideoxy-alpha-D-glucose (MNXM1108090) + 2-oxoglutarate (MNXM1368744) + H(+) (MNXM1) + CoA (MNXM727276)
Mass and charge balanced.
Compounds:
- acetyl-CoA (MNXM1104266; chebi:57288), C23H34N7O17P3S, charge -4, SMILES CC(=O)SCCNC(=O)CCNC(=O)[C@H](O)C(C)(C)COP(=O)([O-])OP(=O)([O-])OC[C@H]1O[C@@H](N2C=NC3=C2N=CN=C3N)[C@H](O)[C@@H]1OP(=O)([O-])[O-]
- dTDP-4-dehydro-6-deoxy-alpha-D-glucose (MNXM1363974; chebi:57649), C16H22N2O15P2, charge -2, SMILES CC1=CN([C@H]2C[C@H](O)[C@@H](COP(=O)([O-])OP(=O)([O-])O[C@H]3O[C@H](C)C(=O)[C@H](O)[C@H]3O)O2)C(=O)NC1=O
- L-glutamate (MNXM741173; chebi:29985), C5H8NO4, charge -1, SMILES [NH3+][C@@H](CCC(=O)[O-])C(=O)[O-]
- dTDP-4-acetamido-4,6-dideoxy-alpha-D-glucose (MNXM1108090; chebi:68675), C18H27N3O15P2, charge -2, SMILES CC(=O)N[C@H]1[C@H](O)[C@@H](O)[C@@H](OP(=O)([O-])OP(=O)([O-])OC[C@H]2O[C@@H](N3C=C(C)C(=O)NC3=O)C[C@@H]2O)O[C@@H]1C
- 2-oxoglutarate (MNXM1368744; chebi:16810), C5H4O5, charge -2, SMILES O=C([O-])CCC(=O)C(=O)[O-]
- H(+) (MNXM1; mnx:PROTON), H, charge 1, SMILES [H+]
- CoA (MNXM727276; chebi:57287), C21H32N7O16P3S, charge -4, SMILES CC(C)(COP(=O)([O-])OP(=O)([O-])OC[C@H]1O[C@@H](N2C=NC3=C2N=CN=C3N)[C@H](O)[C@@H]1OP(=O)([O-])[O-])[C@@H](O)C(=O)NCCC(=O)NCCS
EC numbers: 2.6.1.33 (dTDP-4-amino-4,6-dideoxy-D-glucose transaminase)

The same reaction in each source database:
- KEGG R02772 (dTDP-4-acetamido-4,6-dideoxy-D-glucose:2-oxoglutarate aminotransferase): dTDP-4-acetamido-4,6-dideoxy-D-glucose + 2-Oxoglutarate + CoA <=> dTDP-4-oxo-6-deoxy-D-glucose + L-Glutamate + Acetyl-CoA
- ModelSEED rxn01998 (dTDP-4-acetamido-4,6-dideoxy-D-glucose:2-oxoglutarate aminotransferase; R02772; aminotransferase; dTDP-4-acetamido-4,6-dideoxy-D-glucose:2-oxoglutarate): CoA + 2-Oxoglutarate + H+ + dTDP-4-acetamido-4,6-dideoxy-D-glucose = Acetyl-CoA + L-Glutamate + dTDP-4-oxo-6-deoxy-D-glucose
